Organism: Tropheryma whipplei (strain Twist) (Whipple's bacillus)

Member: Coproporphyrin III ferrochelatase, gene cpfC (TWT_733), UniProt Q83FJ2, EC 4.99.1.9
  coproporphyrin III + Fe(2+) => Fe-coproporphyrin III + 2 H(+) [RHEA:49572]
  Location: Cytoplasm
  Function: Involved in coproporphyrin-dependent heme b biosynthesis. Catalyzes the insertion of ferrous iron into coproporphyrin III to form Fe-coproporphyrin III.
  Evidence for the pathway: by sequence model

Pathway: protoheme biosynthesis (porphyrin-containing compound metabolism) in Tropheryma whipplei (strain Twist) (Whipple's bacillus).
